Text mining of the figure suggests these Homo sapiens genes: HDAC9, HDAC1, HDAC2, HDAC3, HDAC8, HDAC4, HDAC5, HDAC7, HDAC6, HDAC10, SIRT1, SIRT2, SIRT3, SIRT4, SIRT5, SIRT6, SIRT7, HDAC11, NFKB1, MMP1, MMP2, MMP3, MMP7, MMP8, MMP9, MMP10, MMP11, MMP12, MMP13, MMP14, MMP15, MMP16, MMP17, MMP19, MMP20, MMP21, MMP23B, MMP24, MMP25, MMP26, MMP27, MMP28, MTOR, ASPRV1, DNMT1, DNMT3A, DNMT3B, DNMT3L, WARS1, BCL2, EPHB2, MAPK1, MAPK3, PIK3CA, PIK3CB, PIK3CD, PIK3CG, PIK3R3, PIK3R4, PIK3R5, PIK3R6, PIK3R1, PIK3R2, AKT1, AKT2, AKT3, MAPK11, MAPK12, MAPK13, MAPK14, MAPK8, MAPK9, MAPK10

Caption: Targeting senescence as a therapeutic strategy. While an increase in ROS signals for senescence acquisition, there is also evidence that senescent cells exhibit aberrant redox signaling; a significant ‘pro-oxidant’ shift in the cellular environment. Redox modulators have shown promise as senomorphic or senolytic agents, such as the flavonoids, rapamycin, metformin and other repurposing approaches. In addition, senescent cells are refractory to death stimuli, and the possibility of exiting senescence to proliferate with an enhanced tumorigenic potential has also been demonstrated by multiple studies. SASP factors such as IL-6, IL-8, VEGF, osteopontin, chemerin, matrix metalloproteinase (MMP), CXCL11 are associated with tumor growth, vascularization, invasion, migration as well as metastasis. Also, CXCL-5, IL-6, IL-8 and IL-1β are known inflammatory cytokines found in SASP that promote inflammation and this can be inhibited through targeting with MMP inhibitors or cytokine inhibitors. mTOR pathway has been shown to regulate SASP through NF-κB activation, and their pharmacological targeting can potentially inhibit or limit SASP acquisition, as shown with Rapamycin or NF-κB inhibitors. Interestingly, senescent cells that bypass senescence retain the methylation landscape of a transformed cell, suggesting that this epigenome may promote malignancy if cells exit senescence or re-enter the cell cycle. As such, DNA methyltransferase (DNMT) inhibitors could be an effective senomorphic approach. Also, AKT overexpression or depletion of its negative regulator PTEN were also observed to induce senescence via mTOR kinase-mediated phosphorylation-dependent activation of p53 at serine-15. Also, p14ARF enables p53 to transcribe DUSP4 and DUSP7 that inactivate ERK1/2, thus limiting cell proliferation and inducing senescence. Various findings also suggest that increased expression of anti-apoptotic proteins such as Bcl-2 and Bcl-xL direct cells into senescence by preventing apoptosis. As such, PI3K/AKT inhibitors and BH3 mimetics could be used as senolytics to eliminate senescent cells.
Paper: The redox-senescence axis and its therapeutic targeting. Natalie YL. Ngoi, et al. Redox Biol. 2021 Sep;45:102032. PMC8220395, F4
Pathway figure: Redox-senescence axis and its therapeutic targeting
